Polypeptide chain elongation in Desulfatibacillum aliphaticivorans

Class: Protein biosynthesis

Member: Elongation factor P, gene efp (Dalk_3772), UniProt B8FLV5
  Location: Cytoplasm
  Function: Involved in peptide bond synthesis. Stimulates efficient translation and peptide-bond synthesis on native or reconstituted 70S ribosomes in vitro. Probably functions indirectly by altering the affinity of the ribosome for aminoacyl-tRNA, thus increasing their reactivity as acceptors for peptidyl transferase.
  Evidence for the pathway: by sequence model
